Regulated entity: mir-133a1
Type: microRNA
Organism: Homo sapiens
Identifier: URS00005EB596_9606

Curated causal relations that act on it:
- MYOG (Myogenin) up-regulates the quantity of mir-133a1 (microRNA).
  Evidence (PMID 18568019; Homo sapiens): In leukaemic cell lines PLZF overexpression downmodulated miR-146a and upregulated CXCR4 protein, whereas PLZF knockdown induced the opposite effects. Our data indicate that megakaryopoiesis is controlled by a cascade pathway, in which PLZF suppresses miR-146a transcription and thereby activates CXCR4 translation.